IGLV2-11 (Homo sapiens): relations recorded in Comparative Toxicogenomics Database

IGLV2-11 is affected by pesticide [PMID 27406225].